THRAP3 (thyroid hormone receptor associated protein 3)
Signalling relations curated in SPIKE. Organism: Homo sapiens.

Upstream: ATR regulates (effect not stated) THRAP3 by phosphorylation. Stokes et al (Comb Lab) [Stokes 2007, PMID 18077418]
Upstream: ATM regulates (effect not stated) THRAP3 by phosphorylation [Matsuoka 2007, PMID 17525332]
Interacts with: GRB2 (Y2H) [PMID 17145710]; TRAF6 (Y2H) [PMID 17145710, 17353931]; TRIP6 (Y2H) [PMID 17145710, 17353931]; CLEC3B (Y2H) [PMID 17145710, 17353931]; LXN (Y2H) [PMID 17145710, 17353931]; RUNX1T1 (Y2H) [PMID 17145710, 17353931]; YWHAG (Y2H) [PMID 15324660, 17145710]; RNPS1 (Y2H) [PMID 17145710, 17353931]